Pathway: glycolysis
Organism: Escherichia coli O1:K1 / APEC

Class: Carbohydrate degradation

Sub-pathway: D-glyceraldehyde 3-phosphate and glycerone phosphate from D-glucose
Step 2 of 4: Glucose-6-phosphate isomerase, gene pgi (Ecok1_39990), UniProt A1AIK3, EC 5.3.1.9
  alpha-D-glucose 6-phosphate = beta-D-fructose 6-phosphate [RHEA:11816]
  Location: Cytoplasm
  Function: Catalyzes the reversible isomerization of glucose-6-phosphate to fructose-6-phosphate.
  Evidence for the pathway: by sequence model

Sub-pathway: D-glyceraldehyde 3-phosphate from glycerone phosphate
Step 1 of 1: Triosephosphate isomerase, gene tpiA (Ecok1_38910), UniProt A1AI95, EC 5.3.1.1
  D-glyceraldehyde 3-phosphate = dihydroxyacetone phosphate [RHEA:18585]
  Location: Cytoplasm
  Function: Involved in the gluconeogenesis. Catalyzes stereospecifically the conversion of dihydroxyacetone phosphate (DHAP) to D-glyceraldehyde-3-phosphate (G3P).
  Evidence for the pathway: by sequence model

Sub-pathway: pyruvate from D-glyceraldehyde 3-phosphate
Step 2 of 5: Phosphoglycerate kinase, gene pgk (Ecok1_28560), UniProt A1AFB0, EC 2.7.2.3
  (2R)-3-phosphoglycerate + ATP = (2R)-3-phospho-glyceroyl phosphate + ADP [RHEA:14801]
  Location: Cytoplasm
  Evidence for the pathway: by sequence model
Step 3 of 5: 2,3-bisphosphoglycerate-dependent phosphoglycerate mutase, gene gpmA (Ecok1_06440), UniProt A1A8Z8, EC 5.4.2.11
  (2R)-2-phosphoglycerate = (2R)-3-phosphoglycerate [RHEA:15901]
  Evidence for the pathway: by sequence model
Step 3 of 5: Probable phosphoglycerate mutase GpmB, gene gpmB (Ecok1_44600), UniProt A1AJW4, EC 5.4.2.-
  (2R)-2-phosphoglycerate = (2R)-3-phosphoglycerate [RHEA:15901]
  Evidence for the pathway: by sequence model
Step 3 of 5: 2,3-bisphosphoglycerate-independent phosphoglycerate mutase, gene gpmI (Ecok1_35950), UniProt A1AHE9, EC 5.4.2.12
  (2R)-2-phosphoglycerate = (2R)-3-phosphoglycerate [RHEA:15901]
  Cofactors: Mn(2+)
  Evidence for the pathway: by sequence model
Step 4 of 5: Enolase, gene eno (Ecok1_27130), UniProt A1AEW7, EC 4.2.1.11
  (2R)-2-phosphoglycerate = phosphoenolpyruvate + H2O [RHEA:10164]
  Cofactors: Mg(2+)
  Location: Cytoplasm. Secreted. Cell surface
  Function: Catalyzes the reversible conversion of 2-phosphoglycerate (2-PG) into phosphoenolpyruvate (PEP). It is essential for the degradation of carbohydrates via glycolysis.
  Evidence for the pathway: by sequence model
